Type: protein
Organism: Homo sapiens

Targets:
1. [this protein] is a component of MECP2/[this protein]/HDAC complex (complex). PMID 9620804
2. [this protein] represses the expression of KLK3 by transcriptional regulation. PMID 16254079
3. [this protein] represses the expression of TERT by transcriptional regulation (indirect). PMID 18505829

Regulator: SIN3A
Identifier: Q96ST3
Protein name: Paired amphipathic helix protein Sin3a